Trachelanthamidine <=> Retronecine
KEGG reaction R06725

## Equation
Trachelanthamidine <=> Retronecine

## Compounds
  Retronecine (C06177, C8H13NO2)
  Trachelanthamidine (C12440, C8H15NO)

## Substrate-product pairs
  Retronecine / Trachelanthamidine (RC01626)

## Pathways
  Tropane, piperidine and pyridine alkaloid biosynthesis (map00960)
  Biosynthesis of secondary metabolites (map01110)

## Comment
  enzyme not yet characterized
